Organism: Lactobacillus johnsonii (strain CNCM I-12250 / La1 / NCC 533)

Sub-pathway: D-ribose 5-phosphate from beta-D-ribopyranose
Step 1 of 2: D-ribose pyranase, gene rbsD (LJ_1214), UniProt Q74J96, EC 5.4.99.62
  beta-D-ribopyranose = beta-D-ribofuranose [RHEA:25432]
  Location: Cytoplasm
  Function: Catalyzes the interconversion of beta-pyran and beta-furan forms of D-ribose.
  Evidence for the pathway: by sequence model

Pathway: D-ribose degradation (carbohydrate metabolism) in Lactobacillus johnsonii (strain CNCM I-12250 / La1 / NCC 533).
